Automatic matches of the figure's words to Homo sapiens gene names (unchecked): SMAD2, SMAD3, TLR4, MYD88, IRF3, TRAF6
Automatic matches of the figure's words to Mus musculus gene names (unchecked): ap, Apk, Smad2, Smad3, Tlr4, Myd88, Irf3, Traf6

Caption: Schematic of HMGB1/TLR-4 pathway and epilepsy. This figure shows the activation and secretion of HMGB1 and its epileptogenic mechanism, in combination with TLR4. AMPA, aminohydroxymethyloxazole propionic acid; BBB, blood–brain barrier; DAMP, danger-associated molecular patterns; FCD, focal cortical dysplasia; GAD 67, glutamate decarboxylase 67; GABA, γ- aminobutyric acid; GLUD, glutamate dehydrogenase; HMGB1, high mobility group box1; IL-1β, interleukin-1β; MyD88, myeloid differentiation factor 88; NMDAR, N-methyl-D-aspartic acid receptor; NF-κB, nuclear factors κB; PAMP, pathogen-associated molecular patterns; PRR, pattern recognition receptors; PI3K, phosphatidylinositol trihydroxykinase; TLR, toll-like receptor; TNF, tumor necrosis factor.
Paper: Role of HMGB1/TLR4 and IL-1β/IL-1R1 Signaling Pathways in Epilepsy. Shaohui Zhang, et al. Front Neurol. 2022;13:904225. PMC9274112, F1
Pathway figure: HMGB1/TLR4 and IL-1B/IL-1R1 Signaling Pathways in Epilepsy
